Text mining of the figure suggests these Homo sapiens genes: MIOX, PINK1, MFN2, FIS1

Caption: Schematic diagram depicting the conceivable cellular events by which MIOX disrupts mitochondrial integrity under HG ambience, which results in renal tubular cell injury. Under HG ambience, MIOX is upregulated in tubular cells, which then modulate mitochondrial dynamics through two conceivable pathways. (1) MIOX increases intracellular ROS generation through transcriptional mechanisms, which promote Drp1 activation and mitochondrial translocation.,, (2) Upregulated MIOX reduces Pink1 expression, which has a negative regulatory effect on Drp1 activity, such that Pink1 inhibition would increase Drp1-dependent mitochondrial fragmentation. In this regard, Drp1 is activated and translocates to MOM through these possible MIOX-mediated pathways, where it interacts with Fis1, which would lead to mitochondrial fragmentation. Excessively fragmented mitochondria are depolarized and lose viability for the fusion process, but the surveillance of mitochondrial quality control allows these injured organelles to be recycled by mitophagy. However, under HG, both autophagy and mitophagy are suppressed, partly because of the activation of MIOX, which inhibited Pink1 and conceivably, prevented subsequent Parkin translocation into mitochondria, thus blocking the interaction between Parkin and Mfn2 on MOM that eventually resulted in a compromise in the process of mitophagy. As a result of insufficient autophagic removal of mitochondria, the accumulation of fragmented and damaged mitochondria triggered ROS overproduction as well as the mitochondrial apoptotic pathway, by which the apoptogenic Bax translocates and inserts into mitochondria, whereas Cytochrome C is released into the cytosol, leading to apoptosis. Interestingly, pharmacologic inhibition of MIOX by d-glucarate restores mitochondrial quality control machinery by preventing mitochondrial damage and cell apoptosis, thereby attenuating hyperglycemia-induced tubular damage. Cyt.C, Cytochrome C.
Paper: Disruption of Renal Tubular Mitochondrial Quality Control by Myo-Inositol Oxygenase in Diabetic Kidney Disease. Ming Zhan, et al. J Am Soc Nephrol. 2015 Jun;26(6):1304-1321. PMC4446875, Figure 10
Pathway figure: Schematic diagram depicting the conceivable cellular events by which MIOX disrupts mitochondrial integrity under HG ambience, which results in renal tubular cell injury
